Reaction: 1,2-dihydro-beta-NAD + H(+) + O2 = H2O2 + NAD(+)
Mass and charge balanced.
Compounds:
- 1,2-dihydro-beta-NAD (MNXM162611; chebi:88138), C21H27N7O14P2, charge -2, SMILES NC(=O)C1=CC=CN([C@@H]2O[C@H](COP(=O)([O-])OP(=O)([O-])OC[C@H]3O[C@@H](N4C=NC5=C4N=CN=C5N)[C@H](O)[C@@H]3O)[C@@H](O)[C@H]2O)C1
- H(+) (MNXM1; mnx:PROTON), H, charge 1, SMILES [H+]
- O2 (MNXM735438; chebi:15379), O2, charge 0, SMILES O=O
- H2O2 (MNXM732620; chebi:16240), H2O2, charge 0, SMILES [H]OO[H]
- NAD(+) (MNXM8; chebi:57540), C21H26N7O14P2, charge -1, SMILES NC(=O)C1=CC=C[N+]([C@@H]2O[C@H](COP(=O)([O-])OP(=O)([O-])OC[C@H]3O[C@@H](N4C=NC5=C4N=CN=C5N)[C@H](O)[C@@H]3O)[C@@H](O)[C@H]2O)=C1

The same reaction in each source database:
- KEGG: 1,2-Dihydro-beta-NAD + H+ + Oxygen <=> NAD+ + Hydrogen peroxide
- MetaCyc: 1,2-dihydro-beta-NAD + H+ + dioxygen => NAD+ + hydrogen peroxide
- Rhea: 1,2-dihydro-beta-NAD + O2 + H(+) = H2O2 + NAD(+)
- ModelSEED: O2 + H+ + 1,2-dihydro-beta-NAD = NAD + H2O2

Names: 1,2-dihydro-beta-NAD:oxygen oxidoreductase (H2O2-forming); renalase
EC numbers: 1.6.3.5 (renalase)
Source identifiers: KEGG R11504, MetaCyc RXN-16775, Rhea 40395, ModelSEED rxn46273
MetaNetX MNXR114798
